An enzyme class
Reactions measured:
- H+ + NADPH + O2 + 2-Mercaptoethanol + 4-Hydroxyphenylacetaldoxime <-> 2 H2O + NADP+ + S-Mercaptoyl-4-hydroxyphenylacetaldoxime
- H+ + NADPH + O2 + 2-Mercaptoethanol + Phenylacetaldoxime <-> 2 H2O + NADP+ + S-Mercaptoyl-phenylacetaldoxime
- H+ + NADPH + O2 + 2-Mercaptoethanol + 3-Indoleacetaldoxime <-> 2 H2O + NADP+ + S-Mercaptoyl-indole-3-acetaldoxime
- H+ + L-Cysteine + NADPH + O2 + 3-Indoleacetaldoxime <-> 2 H2O + NADP+ + S-(Indolylmethylthiohydroximoyl)-L-cysteine
- H+ + L-Cysteine + NADPH + O2 + 4-Hydroxyphenylacetaldoxime <-> 2 H2O + NADP+ + S-(Hydroxyphenylacetothiohydroximoyl)-L-cysteine
- H+ + L-Cysteine + NADPH + O2 + Phenylacetaldoxime <-> 2 H2O + NADP+ + S-(Phenylacetothiohydroximoyl)-L-cysteine

EC 1.14.14.45, aromatic aldoxime N-monooxygenase (SABIO-RK enzyme)
Class: Oxidoreductases > Acting on paired donors with incorporation of molecular oxygen > With reduced flavin or flavoprotein as one donor, and incorporation of one atom of oxygen